MNXR193679: reaction in the MetaNetX namespace

Reaction: UDP + alpha-D-GlcNAc-(1->4)-beta-D-Gal-(1->3)-GalNAc-PP-Und + H(+) = UDP-N-acetyl-alpha-D-glucosamine + beta-D-Gal-(1->3)-alpha-D-GalNAc-PP-Und
Mass and charge balanced.
Compounds:
- UDP (MNXM1102128; chebi:58223), C9H11N2O12P2, charge -3, SMILES O=C1C=CN([C@@H]2O[C@H](COP(=O)([O-])OP(=O)([O-])[O-])[C@@H](O)[C@H]2O)C(=O)N1
- alpha-D-GlcNAc-(1->4)-beta-D-Gal-(1->3)-GalNAc-PP-Und (MNXM1132736; metacycM:CPD-24099), C77H126N2O22P2, charge -2, SMILES CC(=O)N[C@H]1[C@@H](O[C@@H]2[C@H](O)[C@@H](O)[C@H](O[C@H]3[C@@H](O)[C@@H](CO)O[C@H](OP(=O)([O-])OP(=O)([O-])OC/C=C(/C)CC/C=C(/C)CC/C=C(/C)CC/C=C(/C)CC/C=C(/C)CC/C=C(/C)CC/C=C(/C)CC/C=C(/C)CC/C=C(\C)CC/C=C(\C)CCC=C(C)C)[C@@H]3NC(C)=O)O[C@@H]2CO)O[C@H](CO)[C@@H](O)[C@@H]1O
- H(+) (MNXM1; mnx:PROTON), H, charge 1, SMILES [H+]
- UDP-N-acetyl-alpha-D-glucosamine (MNXM1104529; chebi:57705), C17H25N3O17P2, charge -2, SMILES CC(=O)N[C@H]1[C@@H](OP(=O)([O-])OP(=O)([O-])OC[C@H]2O[C@@H](N3C=CC(=O)NC3=O)[C@H](O)[C@@H]2O)O[C@H](CO)[C@@H](O)[C@@H]1O
- beta-D-Gal-(1->3)-alpha-D-GalNAc-PP-Und (MNXM148965; metacycM:CPD-16883), C69H113NO17P2, charge -2, SMILES CC(=O)N[C@H]1[C@@H](OP(=O)([O-])OP(=O)([O-])OC/C=C(/C)CC/C=C(/C)CC/C=C(/C)CC/C=C(/C)CC/C=C(/C)CC/C=C(/C)CC/C=C(/C)CC/C=C(/C)CC/C=C(\C)CC/C=C(\C)CCC=C(C)C)O[C@H](CO)[C@H](O)[C@@H]1O[C@@H]1O[C@H](CO)[C@H](O)[C@H](O)[C@H]1O
EC numbers: 2.4.1

The same reaction in each source database:
- MetaCyc RXN-22125: UDP-N-acetyl-alpha-D-glucosamine + beta-D-Gal-(1->3)-alpha-D-GalNAc-PP-Und => UDP + alpha-D-GlcNAc-(1->4)-beta-D-Gal-(1->3)-GalNAc-PP-Und + H+
